MNXR134318: Testosterone delta5-delat4-isomerase

Reaction: testosterone + H(+) + NADPH = NADP(+) + androst-5-en-3beta,17beta-diol
Mass and charge balanced.
Compounds:
- testosterone (MNXM1363892; chebi:17347), C19H28O2, charge 0, SMILES C[C@]12CC[C@H]3[C@@H](CCC4=CC(=O)CC[C@@]43C)[C@@H]1CC[C@@H]2O
- H(+) (MNXM1; mnx:PROTON), H, charge 1, SMILES [H+]
- NADPH (MNXM738702; chebi:57783), C21H26N7O17P3, charge -4, SMILES NC(=O)C1=CN([C@@H]2O[C@H](COP(=O)([O-])OP(=O)([O-])OC[C@H]3O[C@@H](N4C=NC5=C4N=CN=C5N)[C@H](OP(=O)([O-])[O-])[C@@H]3O)[C@@H](O)[C@H]2O)C=CC1
- NADP(+) (MNXM5; chebi:58349), C21H25N7O17P3, charge -3, SMILES NC(=O)C1=CC=C[N+]([C@@H]2O[C@H](COP(=O)([O-])OP(=O)([O-])OC[C@H]3O[C@@H](N4C=NC5=C4N=CN=C5N)[C@H](OP(=O)([O-])[O-])[C@@H]3O)[C@@H](O)[C@H]2O)=C1
- androst-5-en-3beta,17beta-diol (MNXM733638; chebi:2710), C19H30O2, charge 0, SMILES C[C@]12CC[C@H]3[C@@H](CC=C4C[C@@H](O)CC[C@@]43C)[C@@H]1CC[C@@H]2O
EC numbers: 1.1.1.145 (3beta-hydroxy-Delta(5)-steroid dehydrogenase); 5.3.3.1 (steroid Delta-isomerase)

The same reaction in each source database:
- ModelSEED rxn01810 (Testosterone delta5-delat4-isomerase; Androst-5-ene-3beta,17beta-diol:NADP+ 3-oxidoreductase): NADPH + H+ + Testosterone = NADP + Androstenediol
